A compound

Properties:
- Formula: C13H12F3N5O5S
- Exact mass: 407.0511
- Mol weight: 407.3251

Classification:
- Pesticides > Pesticides > Herbicides > Sulfonylurea herbicides

The compound described above: Flazasulfuron
KEGG compound C18441

Cross-references:
- CAS: 104040-78-0
- PubChem: 124489115
- ChEBI: 81749
